Organism: Homo sapiens
Category: Metabolite Pathway / Metabolic

## Summary
Asymmetrical dimethylarginine (ADMA) is produced from L-arginine. L-arginine is obtained from protein-rich foods like red meat, poultry, dairy and eggs. It is absorbed in the intestine to the blood. It enters cells in the body and is metabolized to ADMA via the enzyme protein arginine methyltransferase-1. ADMA inhibits nitric oxide synthase, preventing the formation of nitric oxide. This elevates blood pressure, causes vasoconstriction, impairs endothelium-dependent relaxation, and increases endothelial cell adhesiveness.

## Proteins
Nitric oxide synthase, endothelial (NOS3, P29474); Y+L amino acid transporter 1 (SLC7A7, Q9UM01); Low affinity cationic amino acid transporter 2 (SLC7A2, P52569); Protein arginine N-methyltransferase 1 (PRMT1, Q99873)

## Genes in the diagram
SLC3A2

## Compounds and other labels in the diagram
L-Arginine; S-Adenosylhomocysteine; S-Adenosylmethionine

## References
PMID 15105281, PMID 21532773, PMID 19682580, PMID 10080182, PMID 15776427, PMID 17764084, PMID 3476959, PMID 3036867, PMID 3480538, PMID 8954799, PMID 9174363, PMID 16421571, PMID 1378832, PMID 1379542, PMID 7688726, PMID 11448779, PMID 16879614, PMID 18773938

Pathway: Metabolism and Phsyiological Effects of Asymmetric dimethylarginine (ADMA) (SMP0124747, PW126235)